One subsystem of iUMNK88_1353, a genome-scale metabolic model of Escherichia coli UMNK88: 126 reactions and 76 genes.

1. Aerobactin reductase
   2 Aerobactin + FADH2 → 2 Aerobactin minus Fe3 + FAD + 2 Fe2+ + 2 H+  (cytosol)

2. Aerobactin secretion (to periplasm)
   Aerobactin minus Fe3 [cytosol] + H+ [periplasm] → Aerobactin minus Fe3 [periplasm] + H+ [cytosol]

3. Iron (Fe+2) transport out via proton antiport (periplasm)
   Fe2+ [cytosol] + H+ [periplasm] → Fe2+ [periplasm] + H+ [cytosol]
   Genes: UMNK88_4752

4. Iron (II) transport via ABC system (periplasm)
   ATP [cytosol] + Fe2+ [periplasm] + H2O [cytosol] → ADP [cytosol] + Fe2+ [cytosol] + H+ [cytosol] + Phosphate [cytosol]
   Genes: feoB

5. Iron (II) transport in via proton symport (periplasm)
   Fe2+ [periplasm] + H+ [periplasm] → Fe2+ [cytosol] + H+ [cytosol]
   Genes: UMNK88_2991

6. Iron (+2) transport in via permease (no H+)
   Fe2+ [periplasm] → Fe2+ [cytosol]
   Genes: UMNK88_3792

7. Ferroxidase, EC 1.16.3.1
   4 Fe2+ + 4 H+ + O2 → 4 Iron (Fe3+) + 2 H2O  (periplasm)
   Genes: UMNK88_121

8. Iron (III) transport via ABC system (periplasm to cytoplasm), EC 3.6.3.30
   ATP [cytosol] + Iron (Fe3+) [periplasm] + H2O [cytosol] → ADP [cytosol] + Iron (Fe3+) [cytosol] + H+ [cytosol] + Phosphate [cytosol]

9. Aerobactin reductase
   2 Aerobactin + Reduced FMN → 2 Aerobactin minus Fe3 + 2 Fe2+ + FMN + 2 H+  (cytosol)

10. Aerobactin reductase
   2 Aerobactin + Reduced riboflavin → 2 Aerobactin minus Fe3 + 2 Fe2+ + 2 H+ + Riboflavin  (cytosol)

11. Aerobactin Fe-loading reaction (spontaneous)
   Aerobactin minus Fe3 + Iron (Fe3+) → Aerobactin  (extracellular space)
   Genes: none (spontaneous)

12. Calcium (Ca+2) transport out via proton antiport (periplasm)
   Calcium [cytosol] + H+ [periplasm] → Calcium [periplasm] + H+ [cytosol]
   Genes: chaA

13. Calcium / sodium antiporter (1:1)
   Calcium [cytosol] + Sodium [periplasm] ⇌ Calcium [periplasm] + Sodium [cytosol]
   Genes: UMNK88_3958

14. Chloride transport out via proton antiport (2:1) (periplasm)
   2 Chloride [periplasm] + H+ [cytosol] → 2 Chloride [cytosol] + H+ [periplasm]
   Genes: UMNK88_159 or UMNK88_2052

15. Coprogen(Fe(III)) reductase
   2 Coprogen + FADH2 → 2 Coprogen unloaded (no Fe(III)) + FAD + 2 Fe2+ + 2 H+  (cytosol)

16. Coprogen unloaded secretion
   Coprogen unloaded (no Fe(III)) [cytosol] + H+ [periplasm] → Coprogen unloaded (no Fe(III)) [periplasm] + H+ [cytosol]

17. Coprogen unloaded secretion (extracellular)
   Coprogen unloaded (no Fe(III)) [periplasm] + H+ [periplasm] → Coprogen unloaded (no Fe(III)) [extracellular space] + H+ [cytosol]

18. Coprogen Fe-loading reaction (spontaneaous)
   Coprogen unloaded (no Fe(III)) + Iron (Fe3+) → Coprogen  (extracellular space)
   Genes: none (spontaneous)

19. Coprogen(Fe(III)) reductase
   2 Coprogen + Reduced FMN → 2 Coprogen unloaded (no Fe(III)) + 2 Fe2+ + FMN + 2 H+  (cytosol)

20. Coprogen(Fe(III)) reductase
   2 Coprogen + Reduced riboflavin → 2 Coprogen unloaded (no Fe(III)) + 2 Fe2+ + 2 H+ + Riboflavin  (cytosol)

21. Copper (Cu +1) ABC transporter (periplasm), EC 3.6.3.54
   ATP [cytosol] + Cu+ [cytosol] + H2O [cytosol] → ADP [cytosol] + Cu+ [periplasm] + H+ [cytosol] + Phosphate [cytosol]
   Genes: UMNK88_537

22. Cuprous Oxidase (Cu+1), EC 1.16.3
   4 Cu+ + 4 H+ + O2 → 4 Copper + 2 H2O  (periplasm)
   Genes: UMNK88_121

23. Copper transport in via permease (no H+)
   Copper [periplasm] → Copper [cytosol]
   Genes: UMNK88_3792

24. Copper (Cu+2) ABC transporter (periplasm), EC 3.6.3.4
   ATP [cytosol] + Copper [cytosol] + H2O [cytosol] → ADP [cytosol] + Copper [periplasm] + H+ [cytosol] + Phosphate [cytosol]
   Genes: cadA

25. Cyanide sulfurtransferase (periplasmic), EC 2.8.1.1
   Hydrogen cyanide + Thiosulfate → H+ + Sulfite + Thiocyanate  (periplasm)
   Genes: UMNK88_1644

26. Silver transport out via proton antiport
   Silver [cytosol] + H+ [extracellular space] → Silver [extracellular space] + H+ [cytosol]
   Genes: cusC and cusF and cusB and cusA

27. FMNH2-dependent monooxygenase, EC 1.14.14.5
   Reduced FMN + Isethionic acid + O2 → FMN + Glycolaldehyde + H2O + H+ + Sulfite  (cytosol)
   Genes: UMNK88_1090

28. FMNH2-dependent monooxygenase (methanesulfonate), EC 1.14.14.34, 1.14.14.5
   Reduced FMN + Methanesulfonate + O2 → Formaldehyde + FMN + H2O + H+ + Sulfite  (cytosol)
   Genes: UMNK88_1090

29. FMNH2-dependent monooxygenase (ethanesulfonate)
   Ethanesulfonate + Reduced FMN + O2 → Acetaldehyde + FMN + H2O + H+ + Sulfite  (cytosol)
   Genes: UMNK88_1090

30. FMNH2-dependent monooxygenase (butanesulfonate), EC 1.14.14.5
   Butanesulfonate + Reduced FMN + O2 → Butanal + FMN + H2O + H+ + Sulfite  (cytosol)
   Genes: UMNK88_1090

31. FMNH2-dependent monooxygenase (sulfoacetate)
   Reduced FMN + O2 + Sulfoacetate → FMN + Glyoxylate + H2O + H+ + Sulfite  (cytosol)
   Genes: UMNK88_1090

32. Iron transport from ferric-dicitrate via ABC system (periplasm)
   ATP [cytosol] + Fe(III)dicitrate [periplasm] + H2O [cytosol] → ADP [cytosol] + 2 Citrate [cytosol] + Iron (Fe3+) [cytosol] + H+ [cytosol] + Phosphate [cytosol]
   Genes: UMNK88_5229 and UMNK88_5228 and UMNK88_5227 and UMNK88_5225

33. Ferric 2,3-dihydroxybenzoylserine transport via ABC system (periplasm)
   ATP [cytosol] + Ferric 2,3-dihydroxybenzoylserine [periplasm] + H2O [cytosol] → ADP [cytosol] + Ferric 2,3-dihydroxybenzoylserine [cytosol] + H+ [cytosol] + Phosphate [cytosol]
   Genes: fepB and fepC and fepD and fepG

34. Release of Fe(III) from ferric 2,3-dihydroxybenzoylserine
   Ferric 2,3-dihydroxybenzoylserine → 2,3-dihydroxybenzoylserine + Iron (Fe3+)  (cytosol)

35. Ferric-dicitrate transport via ABC system (periplasm)
   ATP [cytosol] + Fe(III)hydroxamate [periplasm] + H2O [cytosol] → ADP [cytosol] + Fe(III)hydroxamate [cytosol] + H+ [cytosol] + Phosphate [cytosol]
   Genes: UMNK88_157 and UMNK88_155 and UMNK88_156

36. Fe(III)hydroxamate reductase
   FADH2 + 2 Fe(III)hydroxamate → FAD + 2 Fe2+ + 2 Fe(III)hydoxamate, unloaded + 2 H+  (cytosol)

37. Fe(III)hydroxamate unloaded secretion
   Fe(III)hydoxamate, unloaded [cytosol] + H+ [periplasm] → Fe(III)hydoxamate, unloaded [periplasm] + H+ [cytosol]

38. Fe(III)hydroxamate unloaded secretion (extracellular)
   Fe(III)hydoxamate, unloaded [periplasm] + H+ [periplasm] → Fe(III)hydoxamate, unloaded [extracellular space] + H+ [cytosol]

39. Fe(III) hydroxamate Fe-loading reaction (spontaneaous)
   Iron (Fe3+) + Fe(III)hydoxamate, unloaded → Fe(III)hydroxamate  (extracellular space)
   Genes: none (spontaneous)

40. Fe(III)hydroxamate reductase
   2 Fe(III)hydroxamate + Reduced FMN → 2 Fe2+ + 2 Fe(III)hydoxamate, unloaded + FMN + 2 H+  (cytosol)

41. Fe(III)hydroxamate reductase
   2 Fe(III)hydroxamate + Reduced riboflavin → 2 Fe2+ + 2 Fe(III)hydoxamate, unloaded + 2 H+ + Riboflavin  (cytosol)

42. Ferrichrome transport via ABC system (periplasm), EC 3.6.3.34
   ATP [cytosol] + Ferrichrome [periplasm] + H2O [cytosol] → ADP [cytosol] + Ferrichrome [cytosol] + H+ [cytosol] + Phosphate [cytosol]
   Genes: UMNK88_157 and UMNK88_155 and UMNK88_156

43. Ferrichrome reductase
   FADH2 + 2 Ferrichrome → FAD + 2 Fe2+ + 2 Ferrichrome minus Fe(III) + 2 H+  (cytosol)

44. Ferrichrome (minus Fe) secretion (to periplasm)
   Ferrichrome minus Fe(III) [cytosol] + H+ [periplasm] → Ferrichrome minus Fe(III) [periplasm] + H+ [cytosol]

45. Ferrichrome (minus Fe) secretion (to extracellular)
   Ferrichrome minus Fe(III) [periplasm] + H+ [periplasm] → Ferrichrome minus Fe(III) [extracellular space] + H+ [cytosol]

46. Ferrichrome Fe(III)-loading reaction (spontaneous)
   Iron (Fe3+) + Ferrichrome minus Fe(III) → Ferrichrome  (extracellular space)
   Genes: none (spontaneous)

47. Ferrichrome reductase
   2 Ferrichrome + Reduced FMN → 2 Fe2+ + 2 Ferrichrome minus Fe(III) + FMN + 2 H+  (cytosol)

48. Ferrichrome reductase
   2 Ferrichrome + Reduced riboflavin → 2 Fe2+ + 2 Ferrichrome minus Fe(III) + 2 H+ + Riboflavin  (cytosol)

49. Fe-enterobactin transport via ABC system (periplasm), EC 3.6.3.34
   ATP [cytosol] + Fe-enterobactin [periplasm] + H2O [cytosol] → ADP [cytosol] + Fe-enterobactin [cytosol] + H+ [cytosol] + Phosphate [cytosol]
   Genes: fepB and fepC and fepD and fepG

50. Enterochelin Esterase (Fe containing)
   Fe-enterobactin + 3 H2O → 3 2,3-dihydroxybenzoylserine + Iron (Fe3+) + 3 H+  (cytosol)
   Genes: UMNK88_616

51. Fe-enterobactin reduction (Fe(III)-unloading)
   FADH2 + 2 Fe-enterobactin → 2 Enterochelin + FAD + 2 Fe2+ + 2 H+  (cytosol)

52. Enterochelin Esterase, EC 3.1.1
   Enterochelin + 3 H2O → 3 2,3-dihydroxybenzoylserine + 3 H+  (cytosol)
   Genes: UMNK88_616

53. Enterobactin hydrolase
   Enterochelin + H2O → 2-3-dihydroxybenzoylserine trimer  (cytosol)
   Genes: UMNK88_1248 or UMNK88_616

54. Glycosyl transferase
   Enterochelin + UDPglucose → Enterobactin monoglycosylated + H+ + UDP  (cytosol)
   Genes: UMNK88_1247

55. Glycosyl transferase
   Enterobactin monoglycosylated + UDPglucose → H+ + Salmochelin-S4 + UDP  (cytosol)
   Genes: UMNK88_1247

56. Fe-enterobactin reduction (Fe(III)-unloading)
   2 Fe-enterobactin + Reduced FMN → 2 Enterochelin + 2 Fe2+ + FMN + 2 H+  (cytosol)

57. Fe-enterobactin reduction (Fe(III)-unloading)
   2 Fe-enterobactin + Reduced riboflavin → 2 Enterochelin + 2 Fe2+ + 2 H+ + Riboflavin  (cytosol)

58. Enterochelin transport (secretion periplasm)
   Enterochelin [periplasm] + H+ [periplasm] → Enterochelin [extracellular space] + H+ [cytosol]
   Genes: UMNK88_3788

59. Enterobactin Fe(III) binding (spontaneous)
   Enterochelin + Iron (Fe3+) → Fe-enterobactin  (extracellular space)
   Genes: none (spontaneous)

60. Ferroxamine transport via ABC system (periplasm)
   ATP [cytosol] + Generic ferrioxamine-Fe-III [periplasm] + H2O [cytosol] → ADP [cytosol] + Generic ferrioxamine-Fe-III [cytosol] + H+ [cytosol] + Phosphate [cytosol]
   Genes: UMNK88_157 and UMNK88_155 and UMNK88_156

61. Ferroxamine reductase
   FADH2 + 2 Generic ferrioxamine-Fe-III → FAD + 2 Fe2+ + 2 Ferroxamine minus Fe(3) + 2 H+  (cytosol)
   Genes: UMNK88_5283

62. Ferroxamine (minus Fe3) secretion (to periplasm)
   Ferroxamine minus Fe(3) [cytosol] + H+ [periplasm] → Ferroxamine minus Fe(3) [periplasm] + H+ [cytosol]

63. Ferroxamine (minus Fe3) secretion (to extracellular)
   Ferroxamine minus Fe(3) [periplasm] + H+ [periplasm] → Ferroxamine minus Fe(3) [extracellular space] + H+ [cytosol]

64. Ferroxamine Fe3-loading reaction (spontaneous)
   Iron (Fe3+) + Ferroxamine minus Fe(3) → Generic ferrioxamine-Fe-III  (extracellular space)
   Genes: none (spontaneous)

65. Ferroxamine reductase
   2 Generic ferrioxamine-Fe-III + Reduced FMN → 2 Fe2+ + 2 Ferroxamine minus Fe(3) + FMN + 2 H+  (cytosol)
   Genes: UMNK88_5283

66. Ferroxamine reductase
   2 Generic ferrioxamine-Fe-III + Reduced riboflavin → 2 Fe2+ + 2 Ferroxamine minus Fe(3) + 2 H+ + Riboflavin  (cytosol)
   Genes: UMNK88_5283

67. Hydrogen sulfide oxidation
   Hydrogen sulfide + 2 O2 → 2 H+ + Sulfate  (cytosol)

68. Mercury (Hg+2) ABC transporter (periplasm)
   ATP [cytosol] + H2O [cytosol] + Mercury charged 2 [cytosol] → ADP [cytosol] + H+ [cytosol] + Mercury charged 2 [periplasm] + Phosphate [cytosol]
   Genes: cadA

69. Mercury (Hg+2) transport out via proton antiport (periplasm)
   H+ [periplasm] + Mercury charged 2 [cytosol] → H+ [cytosol] + Mercury charged 2 [periplasm]
   Genes: UMNK88_4752

70. Molybdate transport via ABC system (periplasm), EC 3.6.3.29
   ATP [cytosol] + H2O [cytosol] + Molybdate [periplasm] → ADP [cytosol] + H+ [cytosol] + Molybdate [cytosol] + Phosphate [cytosol]
   Genes: (modA and modB and modC) or (cysA and cysT and cysW and UMNK88_4754) or (cysA and UMNK88_3028 and cysT and cysW)

71. Magnesium (Mg+2) transport in/out via proton antiport (periplasm)
   2 H+ [cytosol] + Magnesium [periplasm] ⇌ 2 H+ [periplasm] + Magnesium [cytosol]

72. Magnesium (+2) transport in via diffusion
   Magnesium [periplasm] → Magnesium [cytosol]
   Genes: corA

73. Magnesium (Mg+2) ABC transporter (ubtake, periplasm), EC 3.6.3.2
   ATP [cytosol] + H2O [cytosol] + Magnesium [periplasm] → ADP [cytosol] + H+ [cytosol] + Magnesium [cytosol] + Phosphate [cytosol]
   Genes: mgtA

74. Nitrious oxide transport (diffusion)
   Nitrous oxide [periplasm] ⇌ Nitrous oxide [cytosol]
   Genes: none (spontaneous)

75. NO transport (diffusion)
   Nitric oxide [periplasm] ⇌ Nitric oxide [cytosol]
   Genes: none (spontaneous)

76. Sodium proton antiporter (H:NA is 1.5) (periplasm)
   3 H+ [periplasm] + 2 Sodium [cytosol] → 3 H+ [cytosol] + 2 Sodium [periplasm]
   Genes: nhaB

77. Sodium proton antiporter (H:NA is 2) (periplasm)
   2 H+ [periplasm] + Sodium [cytosol] → 2 H+ [cytosol] + Sodium [periplasm]
   Genes: nhaA

78. Sodium transport out via proton antiport (cytoplasm to periplasm)
   H+ [periplasm] + Sodium [cytosol] → H+ [cytosol] + Sodium [periplasm]
   Genes: UMNK88_883 or chaA

79. Ammonia reversible transport (periplasm)
   Ammonium [periplasm] ⇌ Ammonium [cytosol]
   Genes: amtB (can also be spontaneous)

80. O2 transport via diffusion (periplasm)
   O2 [periplasm] ⇌ O2 [cytosol]
   Genes: none (spontaneous)

81. Phosphate reversible transport via symport (periplasm)
   H+ [periplasm] + Phosphate [periplasm] ⇌ H+ [cytosol] + Phosphate [cytosol]
   Genes: UMNK88_3744

82. Phosphate transport via ABC system (uptake, periplasm), EC 3.6.3.27
   ATP [cytosol] + H2O [cytosol] + Phosphate [periplasm] → ADP [cytosol] + H+ [cytosol] + 2 Phosphate [cytosol]
   Genes: pstA and pstB and pstC and pstS

83. Selenate transport via proton symport (periplasm)
   2 H+ [periplasm] + Selenate [periplasm] → 2 H+ [cytosol] + Selenate [cytosol]
   Genes: cysA and UMNK88_3028 and cysT and cysW

84. Selenite transport via proton symport (periplasm)
   H+ [periplasm] + Selenite [periplasm] → H+ [cytosol] + Selenite [cytosol]
   Genes: cysA and UMNK88_3028 and cysT and cysW

85. Selenate glutathione reductase
   4 Reduced glutathione + 2 H+ + Selenite → Selenodiglutathione + Oxidized glutathione + 3 H2O  (cytosol)

86. Selenate glutathione reductase II
   Selenodiglutathione + H+ + NADPH → Glutathiolselenolate + Reduced glutathione + NADP+  (cytosol)

87. Selenate glutathione reductase III
   Glutathiolselenolate + NADPH → Reduced glutathione + NADP+ + Selenide  (cytosol)

88. Arsenate reductase, EC 1.20.4.1
   Arsenate + 2 Reduced glutathione → Arsenite + Oxidized glutathione + H2O  (cytosol)
   Genes: arsC and grxB

89. Sulfate transport via ABC system (periplasm), EC 3.6.3.25
   ATP [cytosol] + H2O [cytosol] + Sulfate [periplasm] → ADP [cytosol] + H+ [cytosol] + Phosphate [cytosol] + Sulfate [cytosol]
   Genes: (cysA and UMNK88_3028 and cysT and cysW) or (modA and modB and modC) or (cysA and cysT and cysW and UMNK88_4754)

90. SO2 transport via diffusion (periplasm)
   Sulfur dioxide [periplasm] ⇌ Sulfur dioxide [cytosol]
   Genes: none (spontaneous)

91. Sulfate transport in via proton symport (periplasm to cytoplasm)
   H+ [periplasm] + Sulfate [periplasm] → H+ [cytosol] + Sulfate [cytosol]
   Genes: sulP

92. Tungstate transport via ABC system (periplasm), EC 3.6.3.55
   ATP [cytosol] + H2O [cytosol] + Tungstate [periplasm] → ADP [cytosol] + H+ [cytosol] + Phosphate [cytosol] + Tungstate [cytosol]
   Genes: modA and modB and modC

93. Thiosulfate transport via ABC system (periplasm), EC 3.6.3.25
   ATP [cytosol] + H2O [cytosol] + Thiosulfate [periplasm] → ADP [cytosol] + H+ [cytosol] + Phosphate [cytosol] + Thiosulfate [cytosol]
   Genes: (cysA and UMNK88_3028 and cysT and cysW) or (cysA and cysT and cysW and UMNK88_4754)

94. Salmochelin S4 Fe III transport via ABC system periplasm
   ATP [cytosol] + H2O [cytosol] + Salmochelin-S4-Fe-III [periplasm] → ADP [cytosol] + H+ [cytosol] + Phosphate [cytosol] + Salmochelin-S4-Fe-III [cytosol]
   Genes: fepB and fepC and fepD and fepG

95. Salmochelin S4 Fe III reduction Fe III unloading
   Reduced FMN + 2 Salmochelin-S4-Fe-III → 2 Fe2+ + FMN + 2 H+ + 2 Salmochelin-S4  (cytosol)
   Genes: UMNK88_1248

96. Salmochelin S4 Fe III reduction Fe III unloading
   Reduced riboflavin + 2 Salmochelin-S4-Fe-III → 2 Fe2+ + 2 H+ + Riboflavin + 2 Salmochelin-S4  (cytosol)
   Genes: UMNK88_1248

97. Salmochelin S4 Fe III reduction Fe III unloading
   FADH2 + 2 Salmochelin-S4-Fe-III → FAD + 2 Fe2+ + 2 H+ + 2 Salmochelin-S4  (cytosol)
   Genes: UMNK88_1248

98. Salmochelin s2 Fe III transport via ABC system periplasm
   ATP [cytosol] + H2O [cytosol] + Salmochelin-S2-Fe-III [periplasm] → ADP [cytosol] + H+ [cytosol] + Phosphate [cytosol] + Salmochelin-S2-Fe-III [cytosol]
   Genes: fepB and fepC and fepD and fepG

99. Salmochelin s2 Fe III reduction and offloading
   FADH2 + 2 Salmochelin-S2-Fe-III → FAD + 2 Fe2+ + 2 H+ + 2 Salmochelin-S2  (cytosol)
   Genes: UMNK88_1248

100. Salmochelin s2 hydrolase
   H2O + Salmochelin-S2 → Salmochelin-S1 + Salmochelin-SX  (cytosol)
   Genes: UMNK88_1248

101. Salmochelin s1 hydrolase
   H2O + Salmochelin-S1 → 2,3-dihydroxybenzoylserine + Salmochelin-SX  (cytosol)
   Genes: UMNK88_1248

102. Salmochelin s2 Fe III reduction and offloading
   Reduced FMN + 2 Salmochelin-S2-Fe-III → 2 Fe2+ + FMN + 2 H+ + 2 Salmochelin-S2  (cytosol)
   Genes: UMNK88_1248

103. Salmochelin s2 Fe III reduction and offloading
   Reduced riboflavin + 2 Salmochelin-S2-Fe-III → 2 Fe2+ + 2 H+ + Riboflavin + 2 Salmochelin-S2  (cytosol)
   Genes: UMNK88_1248

104. Salmochelin S4 Fe III binding spontaneous
   Iron (Fe3+) + Salmochelin-S4 → Salmochelin-S4-Fe-III  (extracellular space)
   Genes: none (spontaneous)

105. Salmochelin s2 Fe III sequestration
   Iron (Fe3+) + Salmochelin-S2 → Salmochelin-S2-Fe-III  (extracellular space)
   Genes: none (spontaneous)

106. Cadmium (Cd+2) ABC transporter (periplasm), EC 3.6.3.46, 3.6.3.3
   ATP [cytosol] + Cadmium [cytosol] + H2O [cytosol] → ADP [cytosol] + Cadmium [periplasm] + H+ [cytosol] + Phosphate [cytosol]
   Genes: cadA

107. Cadmium (+2) transport in via permease (no H+)
   Cadmium [periplasm] → Cadmium [cytosol]
   Genes: UMNK88_3792

108. Cadmium (Cd+2) transport out via proton antiport (periplasm)
   Cadmium [cytosol] + H+ [periplasm] → Cadmium [periplasm] + H+ [cytosol]
   Genes: UMNK88_4752 or UMNK88_789

109. Cobalt (Co+2) ABC transporter (periplasm)
   ATP [cytosol] + Co2+ [cytosol] + H2O [cytosol] → ADP [cytosol] + Co2+ [periplasm] + H+ [cytosol] + Phosphate [cytosol]
   Genes: cadA

110. Cobalt transport in via permease (no H+)
   Co2+ [periplasm] → Co2+ [cytosol]
   Genes: UMNK88_3792 or corA

111. Cobalt (Co+2) transport out via proton antiport (periplasm)
   Co2+ [cytosol] + H+ [periplasm] → Co2+ [periplasm] + H+ [cytosol]
   Genes: UMNK88_789 or UMNK88_4752

112. Potassium ABC transporter (periplasm), EC 3.6.3.10, 3.6.3.12
   ATP [cytosol] + H2O [cytosol] + Potassium [periplasm] → ADP [cytosol] + H+ [cytosol] + Potassium [cytosol] + Phosphate [cytosol]
   Genes: kdpA and kdpB and kdpC

113. Potassium transport out via proton antiport (periplasm)
   H+ [periplasm] + Potassium [cytosol] → H+ [cytosol] + Potassium [periplasm]
   Genes: chaA or UMNK88_883 or UMNK88_4115 or UMNK88_47

114. Potassium transport in via proton symport (periplasm)
   H+ [periplasm] + Potassium [periplasm] → H+ [cytosol] + Potassium [cytosol]
   Genes: (UMNK88_1624 and UMNK88_4050 and UMNK88_4677) or UMNK88_1570 or kup

115. Manganese (Mn+2) transport out via proton antiport (periplasm)
   H+ [periplasm] + Manganese [cytosol] → H+ [cytosol] + Manganese [periplasm]
   Genes: UMNK88_4752 or UMNK88_789

116. Manganese transport in via permease (no H+)
   Manganese [periplasm] → Manganese [cytosol]
   Genes: UMNK88_3792

117. Nitrite transport in via proton symport, reversible (periplasm)
   H+ [periplasm] + Nitrite [periplasm] ⇌ H+ [cytosol] + Nitrite [cytosol]
   Genes: UMNK88_4133 or narK

118. Nitrate transport in via nitrite antiport (periplasm)
   Nitrite [cytosol] + Nitrate [periplasm] → Nitrite [periplasm] + Nitrate [cytosol]
   Genes: narK

119. Nickle (Ni+2) ABC transporter (periplasm), EC 3.6.3.24
   ATP [cytosol] + H2O [cytosol] + Nickel [cytosol] → ADP [cytosol] + H+ [cytosol] + Nickel [periplasm] + Phosphate [cytosol]
   Genes: cadA

120. Nickel (+2) transport in via permease (no H+)
   Nickel [periplasm] → Nickel [cytosol]
   Genes: corA

121. Nickle (Ni+2) transport out via proton antiport (periplasm)
   H+ [periplasm] + Nickel [cytosol] → H+ [cytosol] + Nickel [periplasm]
   Genes: UMNK88_4752 or UMNK88_789

122. Nickel transport via ABC system (uptake, periplasm), EC 3.6.3.24
   ATP [cytosol] + H2O [cytosol] + Nickel [periplasm] → ADP [cytosol] + H+ [cytosol] + Nickel [cytosol] + Phosphate [cytosol]
   Genes: (nikA and nikB and nikC and nikD and nikE) or mgtA

123. Zinc (Zn+2) ABC transporter, efflux (periplasm), EC 3.6.3.5
   ATP [cytosol] + H2O [cytosol] + Zinc [cytosol] → ADP [cytosol] + H+ [cytosol] + Phosphate [cytosol] + Zinc [periplasm]
   Genes: cadA

124. Zinc transport in via permease (no H+)
   Zinc [periplasm] → Zinc [cytosol]
   Genes: UMNK88_3792

125. Zinc (Zn+2) transport out via proton antiport (periplasm)
   H+ [periplasm] + Zinc [cytosol] → H+ [cytosol] + Zinc [periplasm]
   Genes: UMNK88_4752 or UMNK88_789

126. Zinc (Zn+2) transport via ABC system (periplasm), EC 3.6.3.5
   ATP [cytosol] + H2O [cytosol] + Zinc [periplasm] → ADP [cytosol] + H+ [cytosol] + Phosphate [cytosol] + Zinc [cytosol]
   Genes: UMNK88_2329 and UMNK88_2331 and UMNK88_2330

Subsystem: Inorganic Ion Transport and Metabolism